Mir148b (MGI:MGI:3618734)
Organism: Mus musculus
Type: Gene Ontology causal activity model

Annotated activities:
- Mir148b acts causally upstream of or within long-term synaptic potentiation [expression pattern: PMID 25858512]
- Mir148b acts causally upstream of or within cellular response to mechanical stimulus [direct assay: PMID 25959411]
- Mir148b acts causally upstream of or within sensory perception of sound [expression pattern: PMID 23646144]